A compound

Properties
Formula: C11H16N5O7P(C5H8O6PR)n(C5H8O6PR)n

Reactions
S-Adenosyl-L-methionine + Adenine in U6 snRNA <=> S-Adenosyl-L-homocysteine + this compound (R11953, EC 2.1.1.346)

Name of this compound: N6-Methyladenine in U6 snRNA
KEGG compound C21799
Also called: N6-Methyladenine(43) in U6 snRNA

Comment
Generic compound in reaction hierarchy

Cross-references
PubChem: 363669730
